Organism: Homo sapiens
Source: HGNC, functional category of intercellular communication
Parent category: receptor

Members (5):
- LILRB1, LILRB2, LILRB3, LILRB4, LILRB5

Category: inhibitory leukocyte ig like